Curated chemical-gene interactions, Comparative Toxicogenomics Database
Organism: Ovis aries

The compound results in increased expression of mRNA:
- CHAC1, DDIT4, FAM217A, JUN, LSMEM1, MASP2, PDK4, RASL11B, SREBF1 (PMID 36737804)
- ADIPOQ, DLK1, ESR1, ESR2, FABP4, NR3C1 (PMID 28938450)
- MYF5, MYF6, MYH2, MYH7, MYOD1, MYOG (PMID 31501865)
- PGR (PMID 32092037)

The compound results in decreased expression of mRNA:
- ANKRD1, KLF9, LIF, NR4A1, RHOB, TXNIP (PMID 36737804)
- AMH, PGR (PMID 32059612)
- ADIPOQ (PMID 28938450)

The compound results in increased phosphorylation of protein:
- MAPK1, MAPK3 (PMID 32059612)

The compound affects the expression of mRNA:
- TXNIP (PMID 36737804)

Effects on cell and tissue processes:
- the compound results in decreased blastocyst development, in Oocytes (PMID 32059612)
- the compound results in decreased cell population proliferation, in Granulosa Cells (PMID 32092037)
- the compound results in decreased embryonic cleavage, in Oocytes (PMID 32059612)
- the compound results in increased estradiol secretion, in Granulosa Cells (PMID 32092037)
- 4-(6-bromo-1,3-benzodioxol-5-yl)-3a,4,5,9b-3H-cyclopenta(c)quinoline promotes the reaction [[the compound affects estrogen secretion] which results in decreased secretion of Estradiol], in Granulosa Cells, Cells, Cultured (PMID 36737804)
- the compound affects estrogen secretion, in Granulosa Cells, Cells, Cultured (PMID 36737804)
- [the compound affects estrogen secretion] which results in decreased secretion of Estradiol, in Granulosa Cells, Cells, Cultured (PMID 36737804)
- the compound results in decreased oocyte maturation, in Oocytes (PMID 32059612)
- the compound results in increased positive regulation of skeletal muscle fiber development, in Muscle Fibers, Skeletal (PMID 31501865)
- 4-(6-bromo-1,3-benzodioxol-5-yl)-3a,4,5,9b-3H-cyclopenta(c)quinoline affects the reaction [[the compound affects progesterone secretion] which results in decreased secretion of Progesterone], in Granulosa Cells, Cells, Cultured (PMID 36737804)
- the compound affects progesterone secretion, in Granulosa Cells, Cells, Cultured (PMID 36737804)
- [the compound affects progesterone secretion] which results in decreased secretion of Progesterone, in Granulosa Cells, Cells, Cultured (PMID 36737804)
- the compound results in decreased progesterone secretion, in Granulosa Cells (PMID 32092037)
- the compound results in decreased progesterone secretion, in Cumulus Cells (PMID 32059612)

Compound: bisphenol S (MeSH C543008)
